Relations of Homo sapiens VSIG2 in Comparative Toxicogenomics Database, through Pathway Commons
This database curates links between chemicals and genes. Its gene-to-gene pairs are inferred by rule, often only because both genes are linked to the same chemical, so the cited papers may not show a direct effect.

VSIG2 is affected by CGP 52608 [PMID 28238834]; Resveratrol [PMID 25436977]; aflatoxin B1 [PMID 27153756]; atrazine [PMID 22378314]; bisphenol A [PMID 31601247]; fulvestrant [PMID 31601247]; quercetin [PMID 21632981].
VSIG2 is in a complex with RORA.